A KEGG ortholog group

Reactions catalysed:
  6-Deoxy-6-sulfo-D-fructose + D-Glyceraldehyde 3-phosphate <=> (2S)-3-Sulfolactaldehyde + beta-D-Fructose 6-phosphate (R12731)

Pathways:
  Sulfoquinovose metabolism (map00566)

Functional classification:
  Enzymes > 2. Transferases > 2.2  Transferring aldehyde or ketonic groups > 2.2.1  Transketolases and transaldolases > 2.2.1.14  this ortholog

Name of this ortholog: 6-deoxy-6-sulfo-D-fructose transaldolase
KEGG ortholog K00617
Symbol: sftT
EC: 2.2.1.14

Cross-references:
  COG: COG0176

References:
  Frommeyer B et al. Environmental and Intestinal Phylum Firmicutes Bacteria Metabolize the Plant Sugar Sulfoquinovose via a 6-Deoxy-6-sulfofructose Transaldolase Pathway. iScience 23:101510 (2020) doi:10.1016/j.isci.2020.101510
  Liu Y et al. A transaldolase-dependent sulfoglycolysis pathway in Bacillus megaterium DSM 1804. Biochem Biophys Res Commun 533:1109-1114 (2020) doi:10.1016/j.bbrc.2020.09.124
